CoM (cpd02246) in ModelSEED biochemistry

formula C2H5O3S2, charge -1, mass 141.0; SMILES O=S(=O)([O-])CCS; InChIKey ZNEWHQLOPFWXOF-UHFFFAOYSA-M

Synonyms: 1-thioethanesulfonic acid; 2-Mercaptoethanesulfonate; 2-mercaptoethanesulfonate; 2-mercaptoethanesulphonic acid; 2-mercaptoethylsulfonate; 2-sulfanylethane-1-sulfonate; 2-sulfanylethanesulfonate; H-S-CoM

KEGG C03576; MetaCyc CoM; ChEBI 58319; BiGG com

Formed in:
- CoM-S-S-CoB + Dihydromethanophenazine <=> CoM + HTP + Methanophenazine (rxn03126, EC 1.8.98.1)
- 2-(R)-Hydroxypropyl-CoM <=> CoM + (R)-1,2-Epoxypropane (rxn04014, EC 4.4.1.23)
- 2-(S)-Hydroxypropyl-CoM <=> CoM + (S)-1,2-Epoxypropane (rxn04015, EC 4.4.1.23)
- H2O + sulfoethylcysteine <=> NH3 + Pyruvate + CoM (rxn10479)
- heterodisulfide [inside] + methanophenazine (reduced) [inside] <=> 2.22045e-16 H+ [inside] + 2.22045e-16 H+ [outside] + CoM [inside] + HTP [inside] + methanophenazine (oxidized) [inside] (rxn10557)
- 2 H+ + CoM-S-S-CoB <=> CoM + HTP (rxn15959, EC 1.8.98.1)
- 2-chloro-2-hydroxyethyl-CoM <=> CoM + Chloroethylene oxide (rxn40508, EC 4.4.1.23)
- H+ + H2S => MTTL + CoM (rxn41672)
- R-OR-S-2-HYDROXYPROPYL-COM <=> CoM + 12-EPOXYPROPANE (rxn43989)
- H4MPT => CoM + 5-Methyl-H4MPT (rxn45838, EC 2.1.1.86)
- 2-hydroxyethyl-CoM <=> CoM + Ethylene oxide (rxn47368)
- H2O => Methanol + CoM (rxn48120)
- H4MPT [inside] + 2 Na+ [outside] => 2 Na+ [inside] + CoM [inside] + 5-Methyl-H4MPT [inside] (rxn59322)
Consumed in:
- CoM + 5-Methyl-H4MPT => H4MPT + Methyl CoM (rxn03020, EC 2.1.1.86)
- NADP + Acetoacetate + CoM <=> NADPH + CO2 + 2-Oxopropyl-CoM (rxn03979, EC 1.8.1.5)
- (CH3)2NH + CoM <=> Methyl CoM + monomethylamine (rxn10496)
- Methanol + CoM => H2O + Methyl CoM (rxn10568, EC 2.1.1.-, 2.1.1.90)
- CoM + monomethylamine <=> NH3 + Methyl CoM (rxn10572)
- Methyl sulfide + CoM <=> MTTL + Methyl CoM (rxn10574)
- 1.7 Na+ [inside] + CoM [inside] + N5-methyl-tetrahydrosarcinapterin [inside] <=> 1.7 Na+ [outside] + Methyl CoM [inside] + tetrahydrosarcinapterin [inside] (rxn10576)
- (CH3)3N + CoM <=> (CH3)2NH + Methyl CoM (rxn10613, EC 2.1.1.-)
- CoM => Sulfoacetaldehyde (rxn16015)
- MTTL + CoM <=> H+ + H2S + Methyl CoM (rxn16843, EC 2.1.1.251)
- Methanamine + CoM <=> NH3 + Methyl CoM (rxn16844, EC 2.1.1.248)
- (CH3)2NH + CoM <=> Methanamine + Methyl CoM (rxn16845, EC 2.1.1.249)
- CoM + 5-Methyl-H4SPT => Methyl CoM + tetrahydrosarcinapterin (rxn20216, EC 2.1.1.-)
- CoM + METHYL-MTAC <=> H+ + Methyl CoM + MTAC (rxn24607, EC 2.1.1.246)
- CoM + Methylated-MtmC-Proteins <=> H+ + Methyl CoM + MtmC-Proteins (rxn24609, EC 2.1.1.247)
- CoM + Methylated-MtbC-Proteins <=> H+ + Methyl CoM + MtbC-Proteins (rxn24611, EC 2.1.1.247)
- CoM + Methylated-MttC-Proteins <=> H+ + Methyl CoM + MttC-Proteins (rxn24613, EC 2.1.1.247)
- CoM + Methylated-MtsB-Proteins <=> H+ + Methyl CoM + MtsB-Proteins (rxn24638, EC 2.1.1.251)
- CoM + Methylated-MtqC-Proteins <=> H+ + Methyl CoM + MtqC-Proteins (rxn24642, EC 2.1.1.253)
- CoM + Methylcorrinoid <=> H+ + Methyl CoM + Corrinoid (rxn39962)
- Fumarate + CoM + HTP <=> Succinate + CoM-S-S-CoB (rxn40405, EC 1.3.4.1, 1.3.98.2)
- CoM + Methylated-MtsB-Proteins <=> H+ + MtsB-Proteins (rxn40598, EC 2.1.1.251)
- CoM + METHYL-MTAC <=> H+ + MTAC (rxn41099, EC 2.1.1.246)
- NADP + Malonate + CoM <=> NADPH + CO2 + 2-carboxyethyl-CoM (rxn42368, EC 1.8.1.5)
- 2 H+ + CoM + HTP + 2 Reduced-ferredoxins <=> CoM-S-S-CoB + 2 H2 + 2 Oxidized-ferredoxins (rxn42401, EC 1.8.98.5)
- 2 H+ + CoM + HTP + 2 Oxidized-Factor-F420 + 2 Reduced-ferredoxins <=> CoM-S-S-CoB + 2 Oxidized-ferredoxins + 2 Reduced-Factor-F420 (rxn43076, EC 1.8.98.4)
- CoM + HTP + 2 Oxidized-ferredoxins <=> 2 H+ + CoM-S-S-CoB + 2 Reduced-ferredoxins (rxn43778, EC 1.8.7.3)
- CoM + Methylated-MtbC-Proteins <=> H+ + MtbC-Proteins (rxn43895, EC 2.1.1.247)
- CoM + Methylated-MtqC-Proteins <=> H+ + MtqC-Proteins (rxn45638, EC 2.1.1.253)
- CoM + Methylated-MtmC-Proteins <=> H+ + MtmC-Proteins (rxn46853)
- 2 CO2 + CoM + HTP + 2 Reduced-ferredoxins <=> 2 Formate + CoM-S-S-CoB + 2 Oxidized-ferredoxins (rxn47799, EC 1.8.98.6)
- CoM + Methylated-MttC-Proteins <=> H+ + MttC-Proteins (rxn48375)
- CoM + methyl-Co(III)-[methylamine-specific corrinoid protein] <=> H+ + Methyl CoM + Co(I)-[methylamine-specific corrinoid protein] (rxn49224)
- CoM + methyl-Co(III)-[methanol-specific corrinoid protein] <=> H+ + Methyl CoM + Co(I)-[methanol-specific corrinoid protein] (rxn52040)
- CoM + methyl-Co(III)-[dimethylamine-specific corrinoid protein] <=> H+ + Methyl CoM + Co(I)-[dimethylamine-specific corrinoid protein] (rxn52042)
- CoM + methyl-Co(III)-[trimethylamine-specific corrinoid protein] <=> H+ + Methyl CoM + Co(I)-[trimethylamine-specific corrinoid protein] (rxn52043)
- CoM + methyl-Co(III)-[methylated-thiol-specific corrinoid protein] <=> H+ + Methyl CoM + Co(I)-[methylated-thiol-specific corrinoid protein] (rxn52417)
- 2 Na+ [inside] + CoM [inside] + 5-Methyl-H4MPT [inside] <=> H4MPT [inside] + 2 Na+ [outside] + Methyl CoM [inside] (rxn53511)
- CoM + HTP + 2 oxidized [2Fe-2S]-[ferredoxin] <=> 2 H+ + CoM-S-S-CoB + 2 reduced [2Fe-2S]-[ferredoxin] (rxn53836)
- 4 H+ + CoM + HTP + 2 reduced [2Fe-2S]-[ferredoxin] + 2 oxidized coenzyme F420-(gamma-L-Glu)(n) <=> CoM-S-S-CoB + 2 oxidized [2Fe-2S]-[ferredoxin] + 2 reduced coenzyme F420-(gamma-L-Glu)(n) (rxn53959)
- 2 H+ + CoM + HTP + 2 reduced [2Fe-2S]-[ferredoxin] <=> CoM-S-S-CoB + 2 H2 + 2 oxidized [2Fe-2S]-[ferredoxin] (rxn53960)
- 2 CO2 + CoM + HTP + 2 reduced [2Fe-2S]-[ferredoxin] <=> 2 Formate + CoM-S-S-CoB + 2 oxidized [2Fe-2S]-[ferredoxin] (rxn53961)
- CoM + methyl-Co(III)-[tetramethylammonium-specific corrinoid protein] <=> H+ + Methyl CoM + Co(I)-[tetramethylammonium-specific corrinoid protein] (rxn54894)
- CoM + methyl-Co(III)-[glycine betaine-specific corrinoid protein] <=> H+ + Methyl CoM + Co(I)-[glycine betaine-specific corrinoid protein] (rxn55996)
- CoM + a [methyl-Co(III) glycine betaine-specific corrinoid protein] <=> H+ + a [Co(I) glycine betaine-specific corrinoid protein] (rxn57534)